Organism: Homo sapiens

Regulation collected from pathway and interaction resources:
MAPK14 (Mitogen-activated protein kinase 14) activates [this gene product] [PhosphoSite, SIGNOR; PMID 28254948]
NEDD8 (Ubiquitin-like protein NEDD8) acts on [this gene product] [HPRD-phos; PMID 9353319]
Signalling regulators without a cited paper, each acts on [this gene product]: ACVR1, TGFBR1 [PhosphoPoint]
FOXP3 (Forkhead box protein P3) induces transcription of [this gene product] [ExTRI, HTRIdb, NTNU.Curated, TRRUST, DoRothEA confidence D; PMID 23395819, 20554955]
HIF1A (Hypoxia-inducible factor 1-alpha) regulates transcription of [this gene product] [HTRIdb; PMID 19828020]
STAT6 (Signal transducer and activator of transcription 6) regulates transcription of [this gene product] [PAZAR; PMID 21828071]
Cleavage at Gly75 by NEDD8 [HPRD; PMID 9353319]
Phosphorylation at Ser538 by MAPK14 [PhosphoSite, SIGNOR; PMID 28254948]
Binding partners, no direction known: EXOSC10 [HPRD, SPIKE; PMID 15231747, 17145710]; NANOG [HINT, Lit-BM-17; PMID 27886188, 27956178, 29263902]; UBA52 [DIP, HINT; PMID 23201676, 23287719]; UBB [DIP, HINT; PMID 23201676, 21399617]; UBC [DIP, HINT; PMID 23201676, 20622874, 21399617, 22195557, 22298430, 23287719, 25527291, 27436899, 27501351, 28536428, 28943312]; UCHL1 [HINT, IntAct; PMID 19615732, 32814053]

Intercellular roles and location: intracellular

Target: USP21
Identifier: Q9UK80
Protein name: Ubiquitin carboxyl-terminal hydrolase 21